Drug: Fluproquazone (USAN/INN)
KEGG drug D04229
Also called: Tormosyl (TN)

## Properties
- Formula: C18H17FN2O
- Exact mass: 296.1325
- Mol weight: 296.34

## Efficacy
- Analgesic, Anti-inflammatory

## Comment
- Proquazone derivative

## Cross-references
- CAS: 40507-23-1
- PubChem: 47206175
- LigandBox: D04229
- NIKKAJI: J16.529H
